dehydroxymethylepoxyquinomicin
organism not stated, Comparative Toxicogenomics Database, MeSH C464444

Interactions in context:
- dehydroxymethylepoxyquinomicin inhibits the reaction [Lipopolysaccharides results in increased expression of TNF] (PMID 21985376)
